Pathway: L-threonine degradation via oxydo-reductase pathway
Organism: Shigella dysenteriae serotype 1 (strain Sd197)

Class: Amino-acid degradation

Sub-pathway: glycine from L-threonine
Step 1 of 2: L-threonine 3-dehydrogenase, gene tdh (SDY_4049), UniProt Q329N8, EC 1.1.1.103
  L-threonine + NAD(+) = (2S)-2-amino-3-oxobutanoate + NADH + H(+) [RHEA:13161]
  Cofactors: Zn(2+)
  Location: Cytoplasm
  Function: Catalyzes the NAD(+)-dependent oxidation of L-threonine to 2-amino-3-ketobutyrate.
  Evidence for the pathway: by sequence model
